MNXR120281: reaction in the MetaNetX namespace

Reaction: L-lysine = L-1-piperideine-6-carboxylate
Not balanced or not checked.
Compounds:
- L-lysine (MNXM1364268; chebi:32551), C6H15N2O2, charge 1, SMILES [NH3+]CCCC[C@H]([NH3+])C(=O)[O-]
- L-1-piperideine-6-carboxylate (MNXM748; chebi:58769), C6H8NO2, charge -1, SMILES O=C([O-])[C@@H]1CCCC=N1

The same reaction in each source database:
- MetaCyc RXN-16669: L-lysine => 1-piperideine 6-carboxylate
- ModelSEED rxn44307: L-Lysine = delta1-Piperideine-6-L-carboxylate
